Organism: Homo sapiens

Complexes listed under this subunit:
1. Collagen type X trimer: [this subunit] [ComplexPortal; PMID 17876790, 14755292, 1916105; PDB:1GR3]

Subunit: COL10A1